Protein: ARHGAP31 (Rho GTPase activating protein 31)
Species: Homo sapiens
Database: PhosphoSitePlus regulatory sites
Protein type: GAP; GAP, Rac/Rho
UniProt: Q2M1Z3

Modified sites with a known effect (2):
- S1106 phosphorylation: KGKNRPSsLNLDPAI | function: molecular association, regulation; intracellular localization | process: transcription, induced; cytoskeletal reorganization; cell motility, inhibited | protein binding: 14-3-3 beta (induced); 14-3-3 sigma (induced) | note: 14-3-3? inhibits the ability of CdGAP to repress the E-cadherin promoter and to induce cell migration; 14-3-3? sequesters CdGAP into the cytoplasm and inhibits its ability to induce cell rounding | PMID 29545927
- S1178 phosphorylation: ALTGRRNsAPVSVSA | function: molecular association, regulation; intracellular localization | process: transcription, induced; cytoskeletal reorganization; cell motility, inhibited | protein binding: 14-3-3 beta (induced); 14-3-3 sigma (induced) | note: 14-3-3? inhibits the ability of CdGAP to repress the E-cadherin promoter and to induce cell migration; 14-3-3? sequesters CdGAP into the cytoplasm and inhibits its ability to induce cell rounding | PMID 29545927
